WAS: innate immunity interactions
Curated in InnateDB. Organism: Homo sapiens.

WAS (WASp) physically associates with KPNA1 (physical association). coimmunoprecipitation, epithelial cell, cervical carcinoma cell, PMID 24872192